Roles of different bacterial SMases and PLases in virulence
Bacterial Sphingomyelinases and Phospholipases as Virulence Factors. Marietta Flores-Díaz, et al. Microbiol Mol Biol Rev. 2016 Sep;80(3):597-628. PMC4981679, FIG 1

Roles of different bacterial SMases and PLases in virulence. S. enterica serovar Typhimurium injects SseJ, an SGNH esterase with PLA1 and GCATase activities, via a T3SS into the cytoplasm of the host cell. Once in the cytosol, SseJ binds to RhoA GTPase, triggering its GCATase activity, which increases the vacuole surface. R. typhi produces two patatin-like PLA2s, Pat1 and Pat2, which are secreted during host intracellular growth and help phagosome escape. S. pyogenes SlaA is a class I-like PLA2 that enters host epithelial cells in an actin-dependent manner and plays an important role in pathogen adhesion and cytotoxicity. P. aeruginosa injects ExoU, a patatin-like PLA2, through a T3SS into the cytoplasm of the host cell. Once translocated, ExoU becomes activated and acts toward several plasma membrane substrates, leading to cytoskeletal collapse and cellular necrosis. ExoU also activates several signaling pathways, such as the arachidonic acid cascade and a PAF receptor–NF-κB pathway that leads to inflammatory mediator production. L. monocytogenes produces the PI-PLC PlcA and the Zn2+ metalloPLC PlcB, which are required for bacterial escape into the cytosol from the single-membrane primary pathogen-containing vacuole, triggering preautophagosomal structure stalling, favoring bacterial escape from the host autophagic defense. L. monocytogenes PlcB also contributes to bacterial escape into the cytoplasm. Both Bacillus spp. and S. aureus secrete a SMase C that plays an important role in virulence by increasing Cer, which changes the physical properties of the membrane and could also participate in signal transduction leading to cell death. These two bacteria also produce PI-PLC, which can facilitate signal transduction and removal of GPI-anchored proteins from plasma membranes. C. perfringens alpha-toxin, a Zn2+ metalloPLC, is required for this bacterium's escape from the macrophage phagosome in early stages of infection. At high concentrations, this toxin disrupts the plasma membrane, causing cell lysis, but at low concentrations if internalized by the target cell it cleaves PC and SM at the membranes of the endolysosomal compartment, generating DAG and Cer, which trigger signaling pathways that lead to ROS production and cell death. N. gonorrhoeae secretes a PLD named NgPLD that by both generation of PA and Akt binding drives cell surface recruitment of CR3, membrane ruffling, and bacteria engulfment, modulating host cell signaling events required for bacterial invasion.
